Pathway figure: Unfolding protein response pathway scheme
Paper: An initial characterisation of the Unfolded Protein Response pathway in haematopoietic canine cancer cell lines – a necessary step for the future development of new therapies in dogs with neoplasia. Beatriz Hernández-Suárez, et al. J Vet Res. 2023 Sep 20;67(3):NA. PMC10561074, F1

Caption: Unfolding protein response pathway scheme. ER – endoplasmic reticulum; PERK – protein kinase RNA-like ER kinase; eIF2α – eukaryotic translation initiation factor 2α; p-eIF2α – phosphorylated eukaryotic translation initiation factor 2α; GRP78 – glucose-regulated protein 78; ATF4 – activating transcription factor 4; CHOP – CCAAT/enhancer binding protein homologous protein
